An enzyme class
Reactions measured:
- trans,trans-Farnesyl diphosphate <-> Diphosphate + beta-Cubebene

EC 4.2.3.128, ?-cubebene synthase (SABIO-RK enzyme)
Other names: (2E,6E)-farnesyl-diphosphate diphosphate-lyase (cyclizing, ?-cubebene-forming)
Class: Lyases > Carbon-oxygen lyases > Acting on phosphates